Transport systems of one family in the Transporter Classification Database (Holins).

Holin of 131 aas with two C-terminal TMSs.
  Example: Holin of Caudoviricetes sp. (hot spring metagenome)
  Protein: WYC14375.1 - MAG: Holin - Caudoviricetes sp. - 2 TMS

Putative holin of 75 aas with 2 C-terminal TMSs.
  Example: Putative holin of Nitrososphaerales archaeon
  Protein: MCP8303888.1 - MAG: hypothetical protein H3Z50_00210 - archaeon - 2 TMS

Name of this entry: The Caudoviricetes Holin (CVH) Family (TC 1.E.69).